A drug

## Properties
Formula: C395H453F21N142Na39O262P39. (C2H4O)2n
Type: Nucleotide RNA aptamer
Sequence: cgccgcgguc ucaggcgcug agucugaguu uaccugcgt

## Efficacy
Aging-related macular degeneration therapeutic agent

## Diseases
Age-related macular degeneration, geographic atrophy

## Targets
C5

## Pathways of the targets
Neuroactive ligand-receptor interaction (hsa04080)
Complement and coagulation cascades (hsa04610)

Name of this drug: Avacincaptad pegol sodium (JAN/USAN)
KEGG drug D11748
Also called: Izervay (TN)

## Classification
Anatomical Therapeutic Chemical (ATC) classification > S SENSORY ORGANS > S01 OPHTHALMOLOGICALS > S01X OTHER OPHTHALMOLOGICALS > S01XA Other ophthalmologicals > S01XA32 Avacincaptad pegol
USP drug classification > Ophthalmic Agents > Ophthalmic Agents, Other > Avacincaptad Pegol
Therapeutic category of drugs in Japan > 1  Agents affecting nervous system and sensory organs > 13  Agents affecting sensory organs > 131  Ophthalmic agents > 1319  Others
Target-based classification of drugs > Peptidases and inhibitors > Peptidase inhibitors > alpha2M family > C5
New drug approvals in the USA [br08319.html] > New molecular entities and new therapeutic biological products
New drug approvals in Japan [br08318.html] > Drugs with new active ingredients
New drug approvals in the USA, Europe and Japan [br08328.html] > Approval dates by FDA, EMA and PMDA

## Comment
Treatment of dry-AMD and wet-AMD
Therapeutic category: 1319
ATC code: S01XA32
Product: D11748<JP/US>

## Cross-references
CAS: 1491144-00-3
PubChem: 405226614
